Text mining of the figure suggests these Homo sapiens genes: IGF1R, EZH2, KDM5A, TAM, CCR5, AXL, GAS6, FGFR3, SPRY4, CD36, GPX4

Caption: Two proposed models for the generation and evolution of DTP cells. The upper pathway illustrates the pre-existing selection model, where a small subpopulation of DTP-like cells exists prior to treatment and selectively survives upon drug exposure. The lower pathway represents the treatment-induced model, in which drug-sensitive cells acquire a reversible DTP phenotype in response to therapeutic pressure (Sharma et al., 2010; Mikubo et al., 2021). In both models, DTP cells can survive for extended periods under treatment and may later acquire genetic resistance mechanisms (e.g., secondary mutations, bypass pathway activation), ultimately leading to tumor progression or relapse
Paper: Drug-tolerant persister cell in cancer: reversibility, microenvironmental interplay, and therapeutic strategies. Haifeng Li, et al. Front Pharmacol. 2025;16(NA). PMC12391116, F1
Pathway figure: Two proposed models for the generation and evolution of DTP cells
